One subsystem of iECW_1372, a genome-scale metabolic model of Escherichia coli W: 9 reactions and 5 genes.

1. LPS heptose kinase II  LPS core synthesis
   ATP + Heptosyl phospho heptosyl heptosyl kdo2 lipidA with laurate → ADP + H+ + R1 inner core oligosaccharide lipid A E coli with laurate  (cytosol)
   Genes: yphC [ECW_m2771]

2. Glucosyltransferase I LPS R1 core synthesis
   R1 glucosyl inner core oligosaccharide lipid A + UDPglucose → R1 glucosyl glucosyl inner core oligosaccharide lipid A + H+ + UDP  (cytosol)
   Genes: yphE [ECW_m2773]

3. LPS heptose kinase II  LPS core synthesis
   ATP + Heptosyl-phospho-heptosyl-heptosyl-kdo2-lipidA → ADP + H+ + R1 inner core oligosaccharide lipid A E coli  (cytosol)
   Genes: yphC [ECW_m2771]

4. Galactosyltransferase I  LPS R1 core synthesis
   R1 glucosyl glucosyl glucosyl inner core oligosaccharide lipid A + UDPgalactose → R1 galactosyl glucosyl glucosyl glucosyl inner core oligosaccharide lipid A + H+ + UDP  (cytosol)
   Genes: yphB [ECW_m2770]

5. Galactosyltransferase II  LPS R1 core synthesis
   R1 galactosyl glucosyl glucosyl glucosyl inner core oligosaccharide lipid A + UDPgalactose → Core oligosaccharide lipid A + H+ + UDP  (cytosol)
   Genes: yphD [ECW_m2772]

6. UDP-N-acetylglucosamine 4-epimerase, EC 5.1.3.7, 5.1.3.2
   UDP-N-acetyl-D-glucosamine → UDP-N-acetyl-D-galactosamine  (cytosol)
   Genes: yjdL [ECW_m4491]

7. Glucosyltransferase I LPS R1 core synthesis
   R1 glucosyl inner core oligosaccharide lipid A with laurate + UDPglucose → R1 glucosyl glucosyl inner core oligosaccharide lipid A with laurate + H+ + UDP  (cytosol)
   Genes: yphE [ECW_m2773]

8. Galactosyltransferase I  LPS R1 core synthesis
   R1 glucosyl glucosyl glucosyl inner core oligosaccharide lipid A with laurate + UDPgalactose → R1 galactosyl glucosyl glucosyl glucosyl inner core oligosaccharide lipid A with laurate + H+ + UDP  (cytosol)
   Genes: yphB [ECW_m2770]

9. Galactosyltransferase II  LPS R1 core synthesis
   R1 galactosyl glucosyl glucosyl glucosyl inner core oligosaccharide lipid A with laurate + UDPgalactose → Core oligosaccharide lipid A with laurate + H+ + UDP  (cytosol)
   Genes: yphD [ECW_m2772]

Subsystem: Lipopolysaccharide Biosynthesis,  Recycling